A KEGG ortholog group

The ortholog described above: small nucleolar RNA SNORD23
KEGG ortholog K26295
Symbol: SNORD23

Genes in model organisms:
- Homo sapiens (human): 124900410, SNORD23
- Mus musculus (house mouse): Snord23, Gm23839
- Rattus norvegicus (rat): Snord23
